Reaction: Sucrose + Raffinose <-> Sucrose + Raffinose (SABIO-RK)

Vicia faba: galactinol---sucrose galactosyltransferase (EC 2.4.1.82). Source: The function of myo-inositol in the biosynthesis of raffinose. Purification and characterization of galactinol:sucrose 6-galactosyltransferase from Vicia faba seeds (PMID 4774118).
  - Sucrose + Raffinose => Sucrose + Raffinose; tissue seed; pH 7.2, 32 °C; concentration(Raffinose) 0.0008 to 0.01 M, Km(Raffinose) 0.01 M, concentration(Sucrose) 0.0004 M
  - Raffinose + Sucrose => Raffinose + Sucrose; tissue seed; pH 7.2, 32 °C; Km(Sucrose) 0.0029 M, concentration(Sucrose) 0.0002 to 0.0015 M, concentration(Raffinose) 0.02 M
  - Raffinose + Sucrose => Raffinose + Sucrose; tissue seed; pH 7.2, 32 °C; Km(Sucrose) 0.00047 M, concentration(Raffinose) 0.0002 M, concentration(Sucrose) 0.0002 to 0.0015 M